prolinamide
Homo sapiens, Comparative Toxicogenomics Database, MeSH C056291

Effects on cell and tissue processes:
- [aristolochic acid I affects cellular metabolic process] which results in increased abundance of prolinamide, in Kidney, Cell Line (PMID 33212167)
